Regulon: IscR regulon
Species: Shewanella amazonensis SB2B
Database: RegPrecise 3
Biological process: Iron-sulfur cluster biogenesis
Effector: Iron-sulfur cluster redox state
Regulator family: Rrf2
Regulator locus tag: Sama_1292
Regulog: IscR - Shewanellaceae
Regulator type: Transcription factor
Regulation mode: repressor
Size: 11 genes in 5 operons
Method: comparative genomics reconstruction; positions are relative to the first gene's start codon

Regulated operons:
Operon erpA
  Site: ATACTTGAACAAAATAGTCAGGTAA at -64 (score 5.8)
  erpA (Sama_0843): ErpA, essential respiratory protein A / probable iron binding protein from the HesB_IscA_SufA family
Operon dnrN
  Site: TTAACCCAGCAAAATACTCAAGTTT at -87 (score 4.8)
  dnrN (Sama_3236): Nitric oxide-dependent regulator DnrN or NorA
Operon nfuA
  Site: AATTCTTAGTAATTTACTCAGGTTT at -44 (score 4.7)
  nfuA (Sama_3502): NfuA Fe-S protein maturation
Operon iscR-iscS-iscU-iscA-hscB-hscA-fdx
  Sites: ATACTTGAGTAAATTAGTTGGTTTT at -91 (score 5.6); ATAGTTGACTAAATTACTCAGGTAT at -66 (score 6.5)
  iscR (Sama_1292): Iron-sulfur cluster regulator IscR
  iscS (Sama_1293): Cysteine desulfurase (EC 2.8.1.7), IscS subfamily
  iscU (Sama_1294): Iron-sulfur cluster assembly scaffold protein IscU
  iscA (Sama_1295): Iron binding protein IscA for iron-sulfur cluster assembly
  hscB (Sama_1296): Chaperone protein HscB
  hscA (Sama_1297): Chaperone protein HscA
  fdx (Sama_1298): ferredoxin, 2Fe-2S type, ISC system
Operon ygbA
  Site: AAAACCAAGTAAATTACTTGGGTAT at -30 (score 5.1)
  ygbA (Sama_3326): hypothetical protein involved in nitrosative stress
